Pathway figure: Protective role and partial mechanism of peroxisome proliferator-activated receptor A in alcoholic liver disease
Paper: Peroxisome proliferator-activated receptor α, a potential therapeutic target for alcoholic liver disease. Yue-Min Nan, et al. World J Gastroenterol. 2014 Jul 7;20(25):8055-8060. PMC4081676, F1
Automatic matches of the figure's words to Homo sapiens gene names (unchecked): PPARA, TGFB1, CAT, CD36, FGF21, SIRT1, UCP2, UCP3

Caption: Protective role and partial mechanism of peroxisome proliferator-activated receptor α in alcoholic liver disease. Peroxisome proliferator-activated receptor α (PPARα) plays a critical role in modulation of hepatic lipid metabolism, oxidative stress, inflammatory response and fibrogenesis in alcoholic liver disease. Up-regulation of PPARα by its agonists (e.g., fibrates, WY14643) leads to increased expression of fatty acid oxidation and transport enzymes, alleviated oxidative stress by increasing the expression of genes involved in antioxidant enzymes (e.g., SOD and CAT), inhibited through activating nuclear factor kappa B (NF-κB) signal pathway and decreased fibrogenesis factors (e.g., TGF-β1 and HSC activation). SOD: Superoxide dismutase; CAT: Catalase; TGF-β1: Transforming growth factor beta 1; HSCs: Hepatic stellate cells; COX-2: Cyclooxygenase-2; HO-1: Heme oxygenase-1; TNFα: Tumor necrosis factor α; OPN: Osteopontin.
